Organism: Azoarcus olearius

Member: Cobyric acid synthase, gene cobQ (azo3517), UniProt A1KBC7
  Function: Catalyzes amidations at positions B, D, E, and G on adenosylcobyrinic A,C-diamide. NH(2) groups are provided by glutamine, and one molecule of ATP is hydrogenolyzed for each amidation.
  Evidence for the pathway: by sequence model

Pathway: adenosylcobalamin biosynthesis (cofactor biosynthesis) in Azoarcus olearius.
